Organism: Salmonella schwarzengrund (strain CVM19633)

Member: TDP-N-acetylfucosamine:lipid II N-acetylfucosaminyltransferase, gene wecF (SeSA_A4138), UniProt B4TNU5, EC 2.4.1.325
  beta-D-ManNAcA-(1->4)-alpha-D-GlcNAc-di-trans,octa-cis-undecaprenyl diphosphate + dTDP-4-acetamido-4,6-dideoxy-alpha-D-galactose = alpha-D-FucNAc4-(1->4)-beta-D-ManNAcA-(1->4)-D-GlcNAc-undecaprenyl diphosphate + dTDP + H(+) [RHEA:28759]
  Location: Cell inner membrane; Peripheral membrane protein
  Function: Catalyzes the synthesis of Und-PP-GlcNAc-ManNAcA-Fuc4NAc (Lipid III), the third lipid-linked intermediate involved in ECA synthesis.
  Evidence for the pathway: by sequence model
Member: UDP-N-acetyl-D-mannosaminuronic acid transferase, gene wecG (SeSA_A4140), UniProt B4TNU7, EC 2.4.1.180
  UDP-N-acetyl-alpha-D-mannosaminouronate + N-acetyl-alpha-D-glucosaminyl-di-trans,octa-cis-undecaprenyl diphosphate = beta-D-ManNAcA-(1->4)-alpha-D-GlcNAc-di-trans,octa-cis-undecaprenyl diphosphate + UDP + H(+) [RHEA:28366]
  Evidence for the pathway: by sequence model
Member: Probable ECA polymerase, gene wzyE (SeSA_A4139), UniProt B4TNU6
  Location: Cell inner membrane; Multi-pass membrane protein
  Function: Probably involved in the polymerization of enterobacterial common antigen (ECA) trisaccharide repeat units.
  Evidence for the pathway: by sequence model

Pathway: enterobacterial common antigen biosynthesis (bacterial outer membrane biogenesis) in Salmonella schwarzengrund (strain CVM19633).
